Reaction: (2R,3R)-2,3-dihydroxy-3-methylpentanoate (MNXM1202) = (R)-3-methyl-2-oxopentanoate (MNXM94056) + H2O (WATER)
Mass and charge balanced.

The same reaction in each source database:
- BiGG: H2O H2O + R  2 Oxo 3 methylpentanoate C6H9O3 = (R)-2,3-Dihydroxy-3-methylpentanoate
- ModelSEED: 2,3-Dihydroxy-3-methylvalerate = H2O + (R)-2-Oxo-3-methylpentanoate

Names: Dihydroxy acid dehydratase 2 3 dihydroxy 3 methylpentanoate; dihydroxy-acid dehydratase (2,3-dihydroxy-3-methylpentanoate); DHAD3; dihydroxy-acid dehydratase
EC numbers: 4.2.1.9 (dihydroxy-acid dehydratase)
Source identifiers: BiGG DHAD3, ModelSEED rxn09889
MetaNetX MNXR97360
